Reaction: NADH + 2 Vitamin B12r = 2 Cbl + H(+) + NAD(+)
Mass and charge balanced.
Compounds:
- NADH (MNXM10; chebi:57945), C21H27N7O14P2, charge -2, SMILES NC(=O)C1=CN([C@@H]2O[C@H](COP(=O)([O-])OP(=O)([O-])OC[C@H]3O[C@@H](N4C=NC5=C4N=CN=C5N)[C@H](O)[C@@H]3O)[C@@H](O)[C@H]2O)C=CC1
- Vitamin B12r (MNXM1104738; seedM:cpd00423), C62H87CoN13O14P, charge -1, SMILES CC1=C(C)C=C2C(=C1)N1C=[N+]2[C@H]2O[C@H](CO)[C@@H](OP(=O)([O-])O[C@H](C)CNC(=O)CC[C@@]3(C)C4=C(C)C5=[N+]6C(=CC7=C(CCC(N)=O)[C@](C)(CC(N)=O)C8=C(C)C9=[N+]%10[C@@](C)([C@@H]([C@@H]3CC(N)=O)N4[Co-3]16%10N78)[C@@](C)(CC(N)=O)[C@@H]9CCC(N)=O)C(C)(C)[C@@H]5CCC(N)=O)[C@H]2O
- Cbl (MNXM1104756; seedM:cpd00635), C62H87CoN13O14P, charge -2, SMILES CC1=C(C)C=C2C(=C1)N1C=[N+]2[C@H]2O[C@H](CO)[C@@H](OP(=O)([O-])O[C@H](C)CNC(=O)CC[C@@]3(C)C4=C(C)C5=[N+]6C(=CC7=C(CCC(N)=O)[C@](C)(CC(N)=O)C8=C(C)C9=[N+]%10[C@@](C)([C@@H]([C@@H]3CC(N)=O)N4[Co-4]16%10N78)[C@@](C)(CC(N)=O)[C@@H]9CCC(N)=O)C(C)(C)[C@@H]5CCC(N)=O)[C@H]2O
- H(+) (MNXM1; mnx:PROTON), H, charge 1, SMILES [H+]
- NAD(+) (MNXM8; chebi:57540), C21H26N7O14P2, charge -1, SMILES NC(=O)C1=CC=C[N+]([C@@H]2O[C@H](COP(=O)([O-])OP(=O)([O-])OC[C@H]3O[C@@H](N4C=NC5=C4N=CN=C5N)[C@H](O)[C@@H]3O)[C@@H](O)[C@H]2O)=C1

The same reaction in each source database:
- BiGG: 2 Cob(I)alamin + H+ + Nicotinamide adenine dinucleotide = Nicotinamide adenine dinucleotide - reduced + 2 Cob II alamin C62H88CoN13O14P
- Rhea: 2 cob(I)alamin + NAD(+) + H(+) = 2 cob(II)alamin + NADH
- ModelSEED: NAD + H+ + 2 Cbl = NADH + 2 Vitamin B12r

Names: MNXR84736; cob(I)alamin:NAD+ oxidoreductase; B12r reductase; NADH2:cob(II)alamin oxidoreductase; NADH:cob(II)alamin oxidoreductase; R00099; cob(II)alamin reductase; vitamin B12r reductase
EC numbers: 1.16.1.4 (Deleted entry)
Source identifiers: BiGG COB2, Rhea 17481, ModelSEED rxn00074
MetaNetX MNXR198528
